MNXR180926: chlorophyll b synthase (geranylgeranyl)

Reaction: chlorophyllide b (MNXM1108545) + (2E,6E,10E)-geranylgeranyl diphosphate (MNXM728266) = diphosphate (MNXM11) + Geranylgeranyl-Chlorophyllide b (MNXM148258)
Not balanced or not checked.
Compounds:
- chlorophyllide b (MNXM1108545; chebi:38209), C35H32MgN4O6, charge 0, SMILES C=CC1=C2/C=C3\N=C(/C=C4/C(C)=C5C(=O)[C@H](C(=O)OC)C6=C5N4[Mg]N2C(=C1C)/C=C1\N=C6[C@@H](CCC(=O)O)[C@@H]1C)C(CC)=C3C=O
- (2E,6E,10E)-geranylgeranyl diphosphate (MNXM728266; chebi:58756), C20H33O7P2, charge -3, SMILES CC(C)=CCC/C(C)=C/CC/C(C)=C/CC/C(C)=C/COP(=O)([O-])OP(=O)([O-])[O-]
- diphosphate (MNXM11; chebi:33019), HO7P2, charge -3, SMILES [H]OP(=O)([O-])OP(=O)([O-])[O-]
- Geranylgeranyl-Chlorophyllide b (MNXM148258; biggM:ggchldb)

The same reaction in each source database:
- ModelSEED rxn35382 (chlorophyll b synthase (geranylgeranyl); R_CHLBSG): Geranylgeranyl diphosphate + Chlorophyllide b = PPi + H+ + geranylgeranyl-Chlorophyllide b
